Meclizine H1-Antihistamine Action (SMP0058956, PW059891)

Organism: Homo sapiens
Category: Metabolite Pathway / Drug Action

Steps
1. Transport: Calcium [Endoplasmic Reticulum] => Calcium [Cytoplasm]; transporter: Inositol 1,4,5-trisphosphate receptor type 1 (ITPR1)
2. Histamine H1 receptor (Homo sapiens)_Gαq (Homo sapiens)_Guanosine diphosphate_Gβγ (Homo sapiens) (HRH1, GNAQ, GNB1, GNG2) => Histamine_Histamine H1 receptor (Homo sapiens) (HRH1) + Guanosine triphosphate_Gαq (Homo sapiens) (GNAQ) + Gβγ (GNB1, GNG2); in Cell Membrane
3. Water + phosphatidylinositol 4,5-bisphosphate => 1,2-diacyl-sn-glycerol + Inositol 1,4,5-trisphosphate; catalyst: 1-phosphatidylinositol 4,5-bisphosphate phosphodiesterase beta-1 (PLCB1); in Cell Membrane

Regulation
[Guanosine triphosphate:Gαq] activates (+) Phospholipase C, beta 1
Histamine activates (+) [Histamine H1 receptor:Gαq:Guanosine diphosphate:Gβγ]
1,2-Diacyl-sn-glycerol activates (+) protein kinase C beta
Inositol 1,4,5-trisphosphate activates (+) Inositol 1,4,5-trisphosphate receptor type 1 (ITPR1)
protein kinase C beta activates (+) Nuclear factor NF-kappa-B p105 subunit (NFKB1)
Calcium activates (+) protein kinase C beta
Meclizine inhibits (-) [Histamine:Histamine H1 receptor]

Linked pathways
Mast Cells Release Histamine via Histamine

Proteins
Gβ (GNB1, P62873); Protein kinase C beta type (PRKCB, P05771); Inositol 1,4,5-trisphosphate receptor type 1 (ITPR1, Q14643); Guanine nucleotide-binding protein G(q) subunit alpha (GNAQ, P50148); 1-phosphatidylinositol 4,5-bisphosphate phosphodiesterase beta-1 (PLCB1, Q9NQ66); Gγ (GNG2, P59768); Nuclear factor NF-kappa-B p105 subunit (NFKB1, P19838); Histamine H1 receptor (HRH1, P35367)

Metabolites
1,2-diacyl-sn-glycerol; Calcium; Guanosine diphosphate; Guanosine triphosphate; Histamine; Inositol 1,4,5-trisphosphate; Meclizine; Water; phosphatidylinositol 4,5-bisphosphate

Description
Meclizine (Meclozine) is a first-generation piperazine H1-antihistamine. H1-antihistamines interfere with the agonist action of histamine at the H1 receptor and are administered to attenuate inflammatory process in order to treat conditions such as allergic rhinitis, allergic conjunctivitis, and urticaria. Reducing the activity of the NF-κB immune response transcription factor through the phospholipase C and the phosphatidylinositol (PIP2) signalling pathways also decreases antigen presentation and the expression of pro-inflammatory cytokines, cell adhesion molecules, and chemotactic factors. Furthermore, lowering calcium ion concentration leads to increased mast cell stability which reduces further histamine release. First-generation antihistamines readily cross the blood-brain barrier and cause sedation and other adverse central nervous system (CNS) effects (e.g. nervousness and insomnia). Second-generation antihistamines are more selective for H1-receptors of the peripheral nervous system (PNS) and do not cross the blood-brain barrier. Consequently, these newer drugs elicit fewer adverse drug reactions.

References
PMID 22035879, PMID 7913608, PMID 2174351, PMID 11118617, PMID 10760467, PMID 9628581, PMID 27108799, PMID 3095147, PMID 16710414, PMID 10833460, PMID 17974005